MNXR123290: reaction in the MetaNetX namespace

Reaction: thiosulfate (MNXM1094289) + a reduced thioredoxin (MNXM741335) = hydrogen sulfide (MNXM1366460) + 2 H(+) (MNXM1) + sulfite (MNXM726339) + an oxidized thioredoxin (MNXM729078)
Mass and charge balanced.
Compounds:
- thiosulfate (MNXM1094289; chebi:33542), HO3S2, charge -1, SMILES [H]SS(=O)(=O)[O-]
- a reduced thioredoxin (MNXM741335; metacycM:Red-Thioredoxin), C10H14N4O4S2*4, charge 0, SMILES [*]NC(CS)C(=O)NC([*])C(=O)NC([*])C(=O)NC(CS)C([*])=O
- hydrogen sulfide (MNXM1366460; chebi:29919), HS, charge -1, SMILES [H][S-]
- H(+) (MNXM1; mnx:PROTON), H, charge 1, SMILES [H+]
- sulfite (MNXM726339; chebi:17359), O3S, charge -2, SMILES O=S([O-])[O-]
- an oxidized thioredoxin (MNXM729078; metacycM:Ox-Thioredoxin), C10H12N4O4S2*4, charge 0, SMILES [*]NC1CSSCC(C([*])=O)NC(=O)C([*])NC(=O)C([*])NC1=O
EC numbers: 2.8.1

The same reaction in each source database:
- MetaCyc RXN0-6385: thiosulfate + a reduced thioredoxin => an oxidized thioredoxin + sulfite + hydrogen sulfide + H+
